GPR174 (G protein-coupled receptor 174)
Signalling relations curated in SPIKE. Organism: Homo sapiens.

- Member of: Rhodopsin-delta (family)